MNXR200575: methionyl-tRNA formyltransferase

Reaction: an N10-formyl-7,8-dihydrofolate (MNXM1101068) + an L-methionyl-[elongator tRNAMet] (MNXM731227) = a 7,8-dihydrofolate (MNXM1101092) + an N-formyl-L-methionyl-[initiator tRNAmet] (MNXM168540)
Not balanced or not checked.
Compounds:
- an N10-formyl-7,8-dihydrofolate (MNXM1101068; metacycM:10-FORMYL-DIHYDROFOLATE-GLU-N), C20H19N7O6*, charge -1, SMILES [*]C(=O)CC[C@H](NC(=O)C1=CC=C(N(C=O)CC2=NC3=C(N=C(N)NC3=O)NC2)C=C1)C(=O)[O-]
- an L-methionyl-[elongator tRNAMet] (MNXM731227; metacycM:Charged-MET-tRNAs), C33H44N12O22P3S*, charge -2, SMILES [*]OP(=O)([O-])OC[C@H]1O[C@@H](N2C=CC(N)=NC2=O)[C@H](O)[C@@H]1OP(=O)([O-])OC[C@H]1O[C@@H](N2C=CC(N)=NC2=O)[C@H](O)[C@@H]1OP(=O)([O-])OC[C@H]1O[C@@H](N2C=NC3=C(N)N=CN=C32)[C@H](OC(=O)[C@@H]([NH3+])CCSC)[C@@H]1O
- a 7,8-dihydrofolate (MNXM1101092; metacycM:DIHYDROFOLATE-GLU-N), C19H19N7O5*, charge -1, SMILES [*]C(=O)CC[C@H](NC(=O)C1=CC=C(NCC2=NC3=C(N=C(N)NC3=O)NC2)C=C1)C(=O)[O-]
- an N-formyl-L-methionyl-[initiator tRNAmet] (MNXM168540; metacycM:N-formyl-L-methionyl-tRNAfmet), C34H43N12O23P3S*, charge -3, SMILES [*]OP(=O)([O-])OC[C@H]1O[C@@H](N2C=CC(N)=NC2=O)[C@H](O)[C@@H]1OP(=O)([O-])OC[C@H]1O[C@@H](N2C=CC(N)=NC2=O)[C@H](O)[C@@H]1OP(=O)([O-])OC[C@H]1O[C@@H](N2C=NC3=C(N)N=CN=C32)[C@H](OC(=O)[C@H](CCSC)NC=O)[C@@H]1O
EC numbers: 2.1.2.9 (methionyl-tRNA formyltransferase)

The same reaction in each source database:
- MetaCyc RXN0-7422: an N10-formyl-7,8-dihydrofolate + an L-methionyl-[initiator tRNAMet] => a 7,8-dihydrofolate + an N-formyl-L-methionyl-[initiator tRNAmet] + H+
